Kinetic measurements of one enzymatic reaction
Bos taurus: xanthine oxidase (EC 1.17.3.2), XDH (P80457). Source: Characterization of the magnitude and kinetics of xanthine oxidase-catalyzed nitrite reduction. Evaluation of its role in nitric oxide generation in anoxic tissues (PMID 11312267).
  - forward direction; rate law Michaelis-Menten; 37 °C; Vmax 1.13e-06 mol s^-1 g^-1, Km(2,3-Dihydroxybenzaldehyde) 3.5e-05 M, concentration(Nitrite) 0.001 M, concentration(2,3-Dihydroxybenzaldehyde) 1e-05 to 0.0004 M, concentration(unknown compound) 0.02 mg/ml, kcat 0.34 s^-1
  - forward direction; rate law Michaelis-Menten; 37 °C; kcat 0.85 s^-1, Km(Nitrite) 0.0026 M, concentration(2,3-Dihydroxybenzaldehyde) 4e-05 M, concentration(unknown compound) 0.02 mg/ml, concentration(Nitrite) 0.0005 to 0.005 M, Vmax 2.87e-06 mol s^-1 g^-1
  - forward direction; concentration(Enzyme) 0.02 mg/ml, concentration(2,3-Dihydroxybenzaldehyde) 0.0001 M, concentration(Nitrite) 0.001 M, Vmax 1.96e-06 ± 1e-07 mol s^-1 g^-1
  - forward direction; concentration(Enzyme) 0.02 mg/ml, concentration(Nitrite) 0.001 M, concentration(2,3-Dihydroxybenzaldehyde) 0.0001 M, Vmax 7.6e-07 ± 5e-08 mol s^-1 g^-1
  - forward direction; concentration(Enzyme) 0.02 mg/ml, concentration(2,3-Dihydroxybenzaldehyde) 0.0001 M, concentration(Nitrite) 0.001 M, Vmax 4.5e-07 ± 4e-08 mol s^-1 g^-1

Reaction: Nitrite + 2,3-Dihydroxybenzaldehyde <-> 2,3-Dihydroxybenzoate + Nitric oxide (SABIO-RK)